Lcmt1 (MGI:MGI:1353593)
Organism: Mus musculus
Type: Gene Ontology causal activity model

Annotated activities:
- Lcmt1 acts causally upstream of or within regulation of glucose metabolic process [mutant phenotype: PMID 23840384]
- Lcmt1 acts causally upstream of or within positive regulation of protein-containing complex assembly [sequence orthology: GO_REF:0000008]
- Lcmt1 has protein C-terminal carboxyl O-methyltransferase activity; input Ppp2ca [mutant phenotype: PMID 23840384]
- Lcmt1 has protein C-terminal carboxyl O-methyltransferase activity [sequence orthology: PMID 10600115]
- Lcmt1 has protein C-terminal leucine carboxyl O-methyltransferase activity [sequence orthology: GO_REF:0000008]
- Lcmt1 has protein C-terminal leucine carboxyl O-methyltransferase activity; input Ppp2ca [direct assay: PMID 23840384]
Other statements:
- Lcmt1 (located in cytosol) [direct assay: PMID 23840384]